Pathway: L-proline biosynthesis
Organism: Burkholderia vietnamiensis (strain G4 / LMG 22486) (Burkholderia cepacia (strain R1808))

Class: Amino-acid biosynthesis

Sub-pathway: L-glutamate 5-semialdehyde from L-glutamate
Step 1 of 2: Glutamate 5-kinase, gene proB (Bcep1808_0560), UniProt A4JBB9, EC 2.7.2.11
  L-glutamate + ATP = L-glutamyl 5-phosphate + ADP [RHEA:14877]
  Location: Cytoplasm
  Function: Catalyzes the transfer of a phosphate group to glutamate to form L-glutamate 5-phosphate.
  Evidence for the pathway: by sequence model
Step 2 of 2: Gamma-glutamyl phosphate reductase, gene proA (Bcep1808_0625), UniProt A4JBI4, EC 1.2.1.41
  L-glutamate 5-semialdehyde + phosphate + NADP(+) = L-glutamyl 5-phosphate + NADPH + H(+) [RHEA:19541]
  Location: Cytoplasm
  Function: Catalyzes the NADPH-dependent reduction of L-glutamate 5-phosphate into L-glutamate 5-semialdehyde and phosphate. The product spontaneously undergoes cyclization to form 1-pyrroline-5-carboxylate.
  Evidence for the pathway: by sequence model
